Relations of Homo sapiens MIR6807 in Comparative Toxicogenomics Database, through Pathway Commons

MIR6807 is affected by chromium(6+) [PMID 35101437]; toluene [PMID 28245982].